Phosphatidylethanolamine biosynthesis in Beijerinckia indica subsp. indica (strain ATCC 9039 / DSM 1715 / NCIMB 8712)

Class: Phospholipid metabolism

Sub-pathway: phosphatidylethanolamine from CDP-diacylglycerol
Step 2 of 2: Phosphatidylserine decarboxylase proenzyme, gene psd (Bind_1679), UniProt B2IC55, EC 4.1.1.65
  a 1,2-diacyl-sn-glycero-3-phospho-L-serine + H(+) = a 1,2-diacyl-sn-glycero-3-phosphoethanolamine + CO2 [RHEA:20828]
  Cofactors: pyruvate
  Location: Cell membrane; Peripheral membrane protein
  Function: Catalyzes the formation of phosphatidylethanolamine (PtdEtn) from phosphatidylserine (PtdSer).
  Evidence for the pathway: by sequence model
